Givosiran (USAN/INN)
KEGG drug D11702

[Properties]
Formula: C524H694F16N173O316P43S6
Exact mass: 16292.0340
Mol weight: 16300.34
Type: RNA interference (RNAi) drug

[Efficacy]
Accumulation reduction (neurotoxic intermediates)

[Targets]
ALAS1 (mRNA)

[Pathways of the targets]
Porphyrin metabolism (hsa00860)

[Classification]
Anatomical Therapeutic Chemical (ATC) classification > A ALIMENTARY TRACT AND METABOLISM > A16 OTHER ALIMENTARY TRACT AND METABOLISM PRODUCTS > A16A OTHER ALIMENTARY TRACT AND METABOLISM PRODUCTS > A16AX Various alimentary tract and metabolism products > A16AX16 Givosiran
Target-based classification of drugs > Enzymes > Transferases (EC2) > Acyltransferases > ALAS1
New drug approvals in Europe [br08329.html] > European public assessment reports (EPAR) authorised medicine
New drug approvals in the USA, Europe and Japan [br08328.html] > Approval dates by FDA, EMA and PMDA

[Comment]
Treatment of acute hepatic porphyria
ATC code: A16AX16
Chemical structure group: DG03084
Product (DG03084): D11708<JP/US>

[Cross-references]
CAS: 1639325-43-1
PubChem: 405226568
